ankmy2a (ZFIN:ZDB-GENE-030131-6321)
Organism: Danio rerio
Type: Gene Ontology causal activity model

Annotated activities:
- ankmy2a acts causally upstream of or within regulation of smoothened signaling pathway [mutant phenotype: PMID 25077969]
Other statements:
- ankmy2a has no recorded location [no data found: GO_REF:0000015]